Regulatory Network of ARF in Cancer Development
Regulatory Network of ARF in Cancer Development. Aram Ko, et al. Mol Cells. 2018 May 31;41(5):381-389. PMC5974615, F1

The INK4a/ARF/INK4b locus encodes potent tumor suppressors including p15ink4b, p16ink4a and p14ARF. ARF stimulates cellular senescence and apoptosis through p53-dependent or -independent pathway, thus suppressing the tumor formation.

Text mining of the figure suggests these Homo sapiens genes: CDK6, CDK4, MDM2
Text mining of the figure suggests these Mus musculus genes: Cdk6, Cdk4, Mdm2
